MNXR194630: reaction in the MetaNetX namespace

Reaction: S-adenosyl-L-homocysteine (MNXM1102167) + a 5-methylcytidine in 26S rRNA (MNXM1135050) = a cytidine in 26S rRNA (MNXM1135049) + S-adenosyl-L-methionine (MNXM1363767)
Not balanced or not checked.
Compounds:
- S-adenosyl-L-homocysteine (MNXM1102167; chebi:57856), C14H20N6O5S, charge 0, SMILES NC1=NC=NC2=C1N=CN2[C@@H]1O[C@H](CSCC[C@H]([NH3+])C(=O)[O-])[C@@H](O)[C@H]1O
- a 5-methylcytidine in 26S rRNA (MNXM1135050; rheaG:17066)
- a cytidine in 26S rRNA (MNXM1135049; rheaG:17065)
- S-adenosyl-L-methionine (MNXM1363767; chebi:59789), C15H23N6O5S, charge 1, SMILES C[S+](CC[C@H]([NH3+])C(=O)[O-])C[C@H]1O[C@@H](N2C=NC3=C2N=CN=C3N)[C@H](O)[C@@H]1O

The same reaction in each source database:
- Rhea 66588: a cytidine in 26S rRNA + S-adenosyl-L-methionine = a 5-methylcytidine in 26S rRNA + S-adenosyl-L-homocysteine + H(+)
